interleukin 17C
KEGG ortholog K05491
Symbol: IL17C, CX2

Pathways:
* Cytokine-cytokine receptor interaction (map04060)
* IL-17 signaling pathway (map04657)

Functional classification:
* KEGG Orthology (KO) > Brite Hierarchies > Protein families: signaling and cellular processes > Cytokines and neuropeptides
* Cytokines and neuropeptides > Cytokines > Interleukins

Genes in model organisms:
* Homo sapiens (human): IL17C
* Mus musculus (house mouse): Il17c
* Caenorhabditis elegans (nematode): F25D1.3
* Rattus norvegicus (rat): Il17c
* Danio rerio (zebrafish): il17c

References:
* Li H et al. Cloning and characterization of IL-17B and IL-17C, two new members of the IL-17 cytokine family. Proc Natl Acad Sci U S A 97:773-8 (2000) doi:10.1073/pnas.97.2.773
